Organism: Caenorhabditis elegans

Sub-pathway: sn-glycerol 3-phosphate from glycerol
Step 1 of 1: Probable glycerol kinase, gene R11F4.1, UniProt Q21944, EC 2.7.1.30
  glycerol + ATP = sn-glycerol 3-phosphate + ADP + H(+) [RHEA:21644]

Sub-pathway: glycerone phosphate from sn-glycerol 3-phosphate (anaerobic route)
Step 1 of 1: Probable glycerol-3-phosphate dehydrogenase, mitochondrial, gene gpdh-3, UniProt P90795, EC 1.1.5.3
  a quinone + sn-glycerol 3-phosphate = dihydroxyacetone phosphate + a quinol [RHEA:18977]
  Cofactors: FAD
  Regulation: Calcium-binding enhances the activity of the enzyme.
  Location: Mitochondrion

Pathway: glycerol degradation via glycerol kinase pathway (polyol metabolism) in Caenorhabditis elegans.
